Curated lipid reactions of one Homo sapiens enzyme (SwissLipids):

- N-acetyl-alpha-D-galactosaminyl-(1->3)-N-acetyl-beta-D-galactosaminyl-(1->3)-alpha-D-galactosyl-(1->4)-beta-D-galactosyl-(1->4)-beta-D-glucosyl-(11')-ceramide + H2O => N-acetyl-alpha-D-galactosamine + N-acetyl-beta-D-galactosaminyl-(1->3)-alpha-D-galactosyl-(1->4)-beta-D-galactosyl-(1->4)-beta-D-glucosyl-(11')-ceramide [RHEA:48413]
- H2O + N-acetyl-alpha-D-galactosaminyl-(1->3)-[alpha-L-fucosyl-(1->2)]-beta-D-galactosyl-(1->4)-N-acetyl-beta-D-glucosaminyl-(1->3)-beta-D-galactosyl-(1->4)-beta-D-glucosyl-(11')-N-acyl-sphing-4-enine => N-acetyl-alpha-D-galactosamine + alpha-L-fucosyl-(1->2)-beta-D-galactosyl-(1->4)-N-acetyl-beta-D-glucosaminyl-(1->3)-beta-D-galactosyl-(1->4)-beta-D-glucosyl-(11')-N-acyl-sphing-4-enine [RHEA:48213]
- N-acetyl-alpha-D-galactosaminyl-(1->3)-[alpha-L-fucosyl-(1->2)]-beta-D-galactosyl-(1->4)-N-acetyl-beta-D-glucosaminyl-(1->3)-beta-D-galactosyl-(1->4)-beta-D-glucosyl-(11')-N-acyl-sphinganine + H2O => alpha-L-fucosyl-(1->2)-beta-D-galactosyl-(1->4)-N-acetyl-beta-D-glucosaminyl-(1->3)-beta-D-galactosyl-(1->4)-beta-D-glucosyl-(11')-N-acyl-sphinganine + N-acetyl-alpha-D-galactosamine [RHEA:49305]

Name of this entry: NAGA (Alpha-N-acetylgalactosaminidase, P17050), Homo sapiens.